en2b (ZFIN:ZDB-GENE-980526-40)
Organism: Danio rerio
Type: Gene Ontology causal activity model

Annotated activities:
- en2b acts causally upstream of or within anterior/posterior pattern specification [genetic interaction: PMID 12917294]
- en2b acts causally upstream of or within midbrain-hindbrain boundary development [genetic interaction: PMID 11477690]
- en2b acts causally upstream of or within cell fate specification [genetic interaction: PMID 12917294]
- en2b acts causally upstream of or within midbrain development [genetic interaction: PMID 12917294]